Mrap (MGI:MGI:1924287)
Organism: Mus musculus
Type: Gene Ontology causal activity model

Annotated activities:
- Mrap acts causally upstream of or within brown fat cell differentiation (results in acquisition of features of adipocyte) [direct assay: PMID 18492766]